Pathway: lipoprotein biosynthesis (signal peptide cleavage)
Organism: Yersinia pseudotuberculosis serotype O:3 (strain YPIII)

Class: Protein modification

Member: Lipoprotein signal peptidase, gene lspA (YPK_3587), UniProt B1JKZ7, EC 3.4.23.36
  Release of signal peptides from bacterial membrane prolipoproteins. Hydrolyzes -Xaa-Yaa-Zaa-|-(S,diacylglyceryl)Cys-, in which Xaa is hydrophobic (preferably Leu), and Yaa (Ala or Ser) and Zaa (Gly or Ala) have small, neutral side chains.
  Location: Cell inner membrane; Multi-pass membrane protein
  Evidence for the pathway: by sequence model
